A model depicts inhibitory effect of heat stress on growth of tall fescue and improved growth by exogenous melatonin (MT) and 24-epibrassinolide (EBL)
Transcriptomic profiling of tall fescue in response to heat stress and improved thermotolerance by melatonin and 24-epibrassinolide. Mohammad Nur Alam, et al. BMC Genomics. 2018;19:224. PMC5870388, F11

A model depicts inhibitory effect of heat stress on growth of tall fescue and improved growth by exogenous melatonin (MT) and 24-epibrassinolide (EBL). Heat stress affected nucleotide metabolism, carbohydrate metabolism, nitrogen metabolism, polyamine metabolism, redox, hormone pathway, energy pathway, and regulated expression of stress responsive genes, resulting in inhibited photosynthesis, increased cell damage, degradation of protein and other macromolecules, and increased ROS content. Growth of tall fescue was then inhibited. However, exogenous application of chemicals like MT and EBL modulated expression of stress responsive genes, as well as genes involved in hormone biosynthesis and signaling pathways, and then alleviated inhibitory effects of heat stress, leading to improved growth of tall fescue plants
